Tubulin
Type: protein family
Organism: Homo sapiens
Identifier: SIGNOR-PF46
Members: TUBB4A, TUBB, TUBA3C, TUBA3D, TUBG1, TUBA1B, TUBA4A, TUBB4B, TUBB3, TUBB8, TUBA3E, TUBA1A, TUBA1C, TUBB6, TUBB2B, TUBB1, TUBA8

Curated causal relations that act on it:
- CEP135 (Centrosomal protein of 135 kDa) up-regulates the activity of Tubulin (protein family) by binding.
  Evidence (PMID 27477386; in vitro): Here, we analyzed in detail the microtubule-binding activity of human CEP135 (HsCEP135). Biochemical, cryo-electron, and fluorescence microscopy analyses revealed that in vitro HsCEP135-N interacts with tubulin, protofilaments, and microtubules and induces the formation of microtubule bundles
- Calprotectin complex (complex: S100A8, S100A9) stabilizes Tubulin (protein family) by binding.
  Evidence (PMID 16690079; Homo sapiens, monocyte): Calcium-induced complexes of S100A8 and S100A9 have been shown to colocalize with microtubules (MTs) during activation of monocytes. Functional analyses demonstrated that the complexes are involved in cytoskeletal organization and that they directly bind to tubulin and promote tubulin polymerization in a calcium-dependent manner
- GNAI1 (Guanine nucleotide-binding protein G(i) subunit alpha-1) up-regulates the activity of Tubulin (protein family) by binding.
  Evidence (PMID 10224115; in vitro): G protein alpha subunits Gi1alpha, Gsalpha, and Goalpha are shown to activate the GTPase activity of tubulin, inhibit microtubule assembly, and accelerate microtubule dynamics.
- GNAO1 (Guanine nucleotide-binding protein G(o) subunit alpha) up-regulates the activity of Tubulin (protein family) by binding.
  Evidence (PMID 10224115; in vitro): G protein alpha subunits Gi1alpha, Gsalpha, and Goalpha are shown to activate the GTPase activity of tubulin, inhibit microtubule assembly, and accelerate microtubule dynamics.
- GNAS (Guanine nucleotide-binding protein G(s) subunit alpha isoforms short) up-regulates the activity of Tubulin (protein family) by binding.
  Evidence (PMID 10224115; in vitro): G protein alpha subunits Gi1alpha, Gsalpha, and Goalpha are shown to activate the GTPase activity of tubulin, inhibit microtubule assembly, and accelerate microtubule dynamics.
- NUMA1 (Nuclear mitotic apparatus protein 1) up-regulates Tubulin (protein family) by binding.
  Evidence (PMID 11956313; Homo sapiens): Direct binding of numa to tubulin is mediated by a novel sequence motif in the tail domain that bundles and stabilizes microtubules.
- S100A8 (Protein S100-A8) stabilizes Tubulin (protein family) by binding.
  Evidence (PMID 16690079; Homo sapiens, monocyte): Calcium-induced complexes of S100A8 and S100A9 have been shown to colocalize with microtubules (MTs) during activation of monocytes. Functional analyses demonstrated that the complexes are involved in cytoskeletal organization and that they directly bind to tubulin and promote tubulin polymerization in a calcium-dependent manner
- S100A9 (Protein S100-A9) stabilizes Tubulin (protein family) by binding.
  Evidence (PMID 16690079; Homo sapiens, monocyte): Calcium-induced complexes of S100A8 and S100A9 have been shown to colocalize with microtubules (MTs) during activation of monocytes. Functional analyses demonstrated that the complexes are involved in cytoskeletal organization and that they directly bind to tubulin and promote tubulin polymerization in a calcium-dependent manner
- TBCA (Tubulin-specific chaperone A) stabilizes Tubulin (protein family) by binding.
  Evidence (PMID 28158450; Homo sapiens): These intermediates interact with a series of five tubulin-specific chaperones (termed TBCA-E); these function together as a nanomachine that assembles the α/β tubulin heterodimer
- TRiC (complex: TCP1, CCT6A, CCT5, CCT3, CCT8, CCT4, CCT2, CCT7) stabilizes Tubulin (protein family) by binding.
  Evidence (PMID 36185250; Homo sapiens): Mammalian cells contain an evolutionarily conserved type II chaperonin called chaperonin containing tailless complex polypeptide 1 (CCT) or tailless complex polypeptide 1 ring complex (TRiC). The CCT complex is composed of eight subunits [CCT1-8 (yeast) or CCTα-θ (mammals)] and folds substrates needed for cell invasion and proliferation, such as actin, tubulin, and cell division cycle protein 20 homolog (cdc20), as well as oncoproteins like signal transducer and activator of transcription 3 (STAT3), Kirsten rat sarcoma viral oncogene homolog (KRAS), and Myelocytomatosis (MYC).
- Vincristine sulfate (chemical) down-regulates the activity of Tubulin (protein family) by chemical inhibition.
  Evidence (PMID 30599272; Homo sapiens, brain): Vincristine is commonly administered as an effective anti-brain tumor drug. Vincristine treatment also impaired the microtubule-associated protein tubulin, and fibronectin, and downregulated MMP10 activity.
- cabazitaxel (chemical) down-regulates the activity of Tubulin (protein family) by chemical inhibition.
  Evidence (PMID 21770474; Homo sapiens): Among these, larotaxel (XRP9881, formerly RPR109881A)[3,4] and cabazitaxel (XRP6258, TXD258, RPR116258A)[5] share a mechanism of action unique to taxanes, promoting tubulin assembly and stabilizing microtubules against cold-induced depolymerization
- eribulin mesylate (chemical) down-regulates the activity of Tubulin (protein family) by chemical inhibition.
  Evidence (PMID 16940412; Homo sapiens): The complex marine natural product halichondrin B was compared with NSC 707389 (E7389), a structurally simplified, synthetic macrocyclic ketone analog, which has been selected for clinical trials in human patients. NSC 707389 was invariably more potent than halichondrin B in its interactions with tubulin. Both compounds inhibited tubulin assembly, inhibited nucleotide exchange on beta-tubulin, and were noncompetitive inhibitors of the binding of radiolabeled vinblastine and dolastatin 10 to tubulin.
- ixabepilone (chemical) down-regulates the activity of Tubulin (protein family) by chemical inhibition.
  Evidence (PMID 18945860; Homo sapiens): Ixabepilone, the first drug in a new class of microtubule-stabilizing agents called epothilones, offers a new treatment option for patients with metastatic or locally advanced breast cancer who are refractory to standard chemotherapy.
- paclitaxel (chemical) down-regulates the activity of Tubulin (protein family) by chemical inhibition.
  Evidence (PMID 28298489; Homo sapiens): Here we integrate a computational model for microtubule assembly with nanometer-scale fluorescence microscopy measurements to identify the kinetic and thermodynamic basis of kinetic stabilization by the MTAs paclitaxel, an assembly promoter, and vinblastine, a disassembly promoter. We identify two distinct modes of kinetic stabilization in live cells, one that truly suppresses on-off kinetics, characteristic of vinblastine, and the other a "pseudo" kinetic stabilization, characteristic of paclitaxel, that nearly eliminates the energy difference between the GTP- and GDP-tubulin thermodynamic states. By either mechanism, the main effect of both MTAs is to effectively stabilize the microtubule against disassembly in the absence of a robust GTP cap.
- vincaleukoblastine sulfate (chemical) down-regulates the activity of Tubulin (protein family) by chemical inhibition.
  Evidence (PMID 15579115; Homo sapiens): Tubulin binding molecules have generated considerable interest after the successful introduction of the taxanes into clinical oncology and the widespread use of the vinca alkaloids vincristine and vinblastine. These compounds inhibit cell mitosis by binding to the protein tubulin in the mitotic spindle and preventing polymerization into the MTs.
- TTL (Tubulin--tyrosine ligase) down-regulates Tubulin (protein family) by tyrosination.
  Evidence (PMID 22020298; Homo sapiens): Tubulin tyrosine ligase (ttl) adds a c-terminal tyr to __tubulin as part of a tyrosination/detyrosination cycle present in most eukaryotic cells. / ttl inhibits spontaneous tubulin polymerization